Reactions with no subsystem in Candida albicans (part 13 of 17)
Subsystem of MirhakkakSchaeuble2021 - a Candida albicans genome-scale metabolic model reconstruction (BioModels MODEL2110210002), a genome-scale metabolic model of Candida albicans. It holds 3082 reactions and 770 genes.

- NADPH + trans-icos-2-enoyl-coa -> NADP(+) + Eicosanoyl-CoA in the cytosol. ry40YCM606, encoded by CAALFM_C101050CA.
- H2O + Eicosanoyl-CoA -> CoA + icosanoate in the cytosol. Icosanoyl-CoA hydrolase, no gene assigned.
- ATP + CoA + icosanoate <-> diphosphate + AMP + Eicosanoyl-CoA in the cytosol. ry71YCM606, encoded by FAA2-1 [CAALFM_C206070WA] or FAA21 [CAALFM_C302810CA] or FAA2 [CAALFM_C305980CA] or FAA2-3 [CAALFM_C704180WA] or FAA4 [CAALFM_CR10160WA].
- malonyl-CoA + Eicosanoyl-CoA -> CoA + CO2 + 3-oxodocosanoyl-CoA in the cytosol. ry20YCM606, encoded by CAALFM_C305280CA or FEN1 [CAALFM_C112790CA] or FEN12 [CAALFM_C203230CA].
- H2O + trans-icos-2-enoyl-coa <-> (r)-3-hydroxyicosanoyl-coa in the cytosol. ry119YCM606, encoded by CAALFM_C703050WA or CAALFM_C703040WA or CAALFM_CR05140WA.
- malonyl-CoA + stearoyl-CoA -> CoA + CO2 + 3-oxoicosanoyl-CoA in the cytosol. ry19YCM606, encoded by CAALFM_C305280CA or FEN1 [CAALFM_C112790CA] or FEN12 [CAALFM_C203230CA].
- NADPH + 3-oxoicosanoyl-CoA -> NADP(+) + (r)-3-hydroxyicosanoyl-coa in the cytosol. ry26YCM606, no gene assigned.
- NADH + oxygen + Hexadecanoyl-[acp] -> 2 H2O + NAD(+) + Hexadecenoyl-[acp] in the cytosol. R695ANIGER, encoded by OLE2 [CAALFM_C207090CA] or OLE1 [CAALFM_C108360CA].
- H2O + Hexadecenoyl-[acp] -> Acyl-carrier protein + palmitoleate in the cytosol. r689iLC915R08162, encoded by FAS1 [CAALFM_C500190CA].
- Malonyl-[acyl-carrier protein] + Hexadecanoyl-[acp] -> CO2 + Acyl-carrier protein + 3-Oxostearoyl-[acp] in the cytosol. R638ANIGERR07762, encoded by CAALFM_C305280CA or FAS2 [CAALFM_C304830CA] or CAALFM_CR04240CA or FEN1 [CAALFM_C112790CA] or FEN12 [CAALFM_C203230CA].
- H2O + Hexadecanoyl-[acp] -> Acyl-carrier protein + palmitate in the cytosol. R706ANIGERR01706, encoded by FAS1 [CAALFM_C500190CA].
- (+)-5-oxo-1,2-campholide <-> [(1R)-2,2,3-Trimethyl-5-oxocyclopent-3-enyl]acetate in the cytosol. R544-RXN, no gene assigned.
- (+)-5-oxo-1,2-campholide <-> [(1R)-4,5,5-trimethyl-2-oxocyclopent-3-enyl]acetate in the cytosol. R544RXNMetaCyc, no gene assigned.
- ATP + CoA + [(1R)-4,5,5-trimethyl-2-oxocyclopent-3-enyl]acetate <-> diphosphate + AMP + [(1R)-2,2,3-trimethyl-5-oxocyclopent-3-enyl]acetyl-CoA in the cytosol. (4,5,5-trimethyl-2-oxocyclopent-3-enyl)acetyl-CoA synthase, no gene assigned.
- H2O + D-glucosamine 6-phosphate -> D-fructose 6-phosphate + NH3 in the cytosol. r0465YCM606R00765, encoded by NAG1 [CAALFM_C604590CA].
- H2O + benzyl alcohol <-> salicyl alcohol in the cytosol. RXN12256MetaCyc, no gene assigned.
- salicyl alcohol + 6-hydroxy-2-cyclohexen-one-carboxylate <-> H2O + salicyl-6-hydroxy-2-cyclohexene-on-oyl in the cytosol. RXN12252MetaCyc, no gene assigned.
- H2O + arbutin-6-phosphate -> benzene-1,4-diol + beta-D-glucose 6-phosphate in the cytosol. Arbutin 6-phosphate glucohydrolase, no gene assigned.
- H2O + benzene-1,4-diol <-> benzene-1,2,4-triol in the cytosol. RXN13561MetaCyc, no gene assigned.
- H2O + 6-O-Phosphonosucrose -> alpha-D-glucose 6-phosphate + beta-D-Fructose in the cytosol. Sucrose 6-phosphate fructohydrolase, no gene assigned.
- 2 1-kestotriose <-> sucrose + 1,1-kestotetraose in the cytosol. 1,2-beta-fructan 1F-fructosyltransferase, no gene assigned.
- phosphate + Amylose -> 2 B00001 + alpha-D-glucose 1-phosphate in the cytosol. 1,4-alpha-D-Glucan:orthophosphate alpha-D-glucosyltransferase, encoded by GPH1 [CAALFM_C700930WA].
- H2O + 5 Amylose -> 10 B00001 + Amylopectin in the cytosol. r434ANIDULANS, no gene assigned.
- sedoheptulose 1,7-bisphosphate <-> Glycerone phosphate + D-erythrose 4-phosphate in the cytosol. r0990YCM606R01829, encoded by FBA1 [CAALFM_C401750CA].
- NADH + Glycerone phosphate -> NAD(+) + sn-glycerol 3-phosphate in the cytosol. r0491YCM606R00842, encoded by GPD2 [CAALFM_C602010CA] or GPD1 [CAALFM_C210240WA].
- NADPH + Glycerone phosphate -> NADP(+) + sn-glycerol 3-phosphate in the cytosol. sn-Glycerol-3-phosphate:NADP+ 2-oxidoreductase, no gene assigned.
- fructose-1-phosphate <-> Glycerone phosphate + D-glyceraldehyde in the cytosol. RXN8631MetaCyc, encoded by FBA1 [CAALFM_C401750CA].
- NADPH + D-glyceraldehyde -> NADP(+) + glycerol in the cytosol. r0164YCM606R01041, encoded by CAALFM_C602480WA.
- NADH + D-glyceraldehyde -> NAD(+) + glycerol in the cytosol. r239ANIDULANSR01036, no gene assigned.
- H2S + O-succinyl-L-homoserine -> succinate + L-homocysteine in the cytosol. r0604iAL1006R01288, encoded by SRT1 [CAALFM_C112270WA] or CAALFM_C502040WA or RER2 [CAALFM_C505330CA] or STR2 [CAALFM_C103760CA] or CAALFM_CR09010CA.
- H2O + carbonyl sulfide <-> CO2 + H2S in the cytosol. carbonyl sulfide hydrolase, no gene assigned.
- L-serine + H2S -> H2O + L-cysteine in the cytosol. r915iLC915R00891, encoded by CYS4 [CAALFM_C101870CA].
- L-cystathionine <-> L-cysteine + 2-Aminobut-2-enoate in the cytosol. L-cystathionine cysteine-lyase, encoded by CYS3 [CAALFM_CR08340WA].
- 3 glycine + L-cysteine + D-xylulose 5-phosphate + O-acetyl-L-homoserine -> 2 H2O + 2 CO2 + 2 pyruvate + acetate + gamma-aminobutyrate + 3 NH3 + 4-methyl-5-(2-phosphonooxyethyl)thiazole in the cytosol. r2071YCM606, no gene assigned.
- H2O + 2-Aminobut-2-enoate -> 2-oxobutanoate + NH3 in the cytosol. 2-Aminobut-2-enoate aminohydrolase (spontaneous), no gene assigned.
- FADH2 + trans-tetradec-2-enoyl-CoA -> FAD + myristoyl-CoA in the cytosol. Tetradecanoyl-CoA:(acceptor) 2,3-oxidoreductase, encoded by PXP2 [CAALFM_C301930WA] or POX1-3 [CAALFM_C301960CA] or POX1 [CAALFM_C603560WA] or CAALFM_CR08920WA.
- H2O + trans-dienelactone -> 2-maleylacetate in the cytosol. 4-carboxymethylenebut-2-en-4-olide lactonohydrolase, no gene assigned.
- H2O + 2-chloro-cis-dienelactone -> 2-chloromaleylacetate in the cytosol. 2-chloro-cis-dienelactone hydrolase, no gene assigned.
- H2O + 2-chloro-trans-dienelactone <-> 2-chloromaleylacetate in the cytosol. 2-chloro-trans-dienelactone hydrolase, no gene assigned.
- 2-chloro-cis-dienelactone <-> 2-chloro-trans-dienelactone in the cytosol. cis-2-Chloro-4-carboxymethylenebut-2-en-1,4-olide cis-trans-isomerase, no gene assigned.
- H2O + ammelide <-> NH3 + cyanurate in the cytosol. N-isopropylammelide isopropylaminohydrolase, no gene assigned.
- H2O + cyanurate <-> CO2 + biuret in the cytosol. cyanuric acid amidohydrolase, no gene assigned.
- 3-mercaptopyruvate + hydrogen cyanide -> pyruvate + thiocyanate in the cytosol. 3-mercaptopyruvate:cyanide sulfurtransferase, no gene assigned.
- 2 H2O + thiocyanate <-> hydroxide + NH3 + carbonyl sulfide in the cytosol. thiocyanate aminohydrolase, no gene assigned.
- FAD + choline -> betaine aldehyde + FADH2 in the cytosol. r748AORYZAE, no gene assigned.
- NADH + betaine aldehyde -> NAD(+) + choline in the cytosol. choline dehydrogenase, encoded by ADH2 [CAALFM_C108330CA].
- H2O + phosphatidylcholine -> 1-acylglycerophosphocholine + (9Z,12Z,15Z)-Octadecatrienoic acid in the cytosol. rxn07649, encoded by CAALFM_C300400CA.
- oxygen + (9Z,12Z,15Z)-Octadecatrienoic acid <-> 13(S)-HPOT in the cytosol. linolenate 13S-lipoxygenase, no gene assigned.
- 13(S)-HPOT <-> H2O + 12,13(S)-epoxylinolenate in the cytosol. (9Z,11E,15Z)-(13S)-hydroperoxyoctadeca-9,11,15-trienoate 12,13-hydro-lyase [(9Z,15Z)-(13S)-12,13-epoxyoctadeca-9,11,15-trienoate-forming], no gene assigned.
- H2O + 3 malonyl-CoA + 2 (9Z,12Z,15Z)-Octadecatrienoic acid <-> 3 CoA + 5 CO2 + 2 eicosatrienoate in the cytosol. Delta9 elongase, encoded by CAALFM_C305280CA or FEN1 [CAALFM_C112790CA] or FEN12 [CAALFM_C203230CA].
- Phosphatidylserine -> CO2 + Phosphatidylethanolamine in the cytosol. ry326YCM606, encoded by PSD1 [CAALFM_C100610WA].
- H2O + Phosphatidylserine -> fatty acid + 2-Acyl-sn-glycero-3-phosphoserine in the cytosol. phosphatidylserine 1-acylhydrolase, no gene assigned.
- H2O + 2 NADPH + 6 Acyl-[acp] + 2 Malonyl-[acyl-carrier protein] -> 6 B00002 + 2 NADP(+) + 6 CO2 + 7 Acyl-carrier protein + Octadecanoyl-[acyl-carrier protein] in the cytosol. r894ANIDULANS, encoded by FAS2 [CAALFM_C304830CA] or CAALFM_CR00710CA.
- 3 NADPH + 5 Acyl-[acp] + 2 Malonyl-[acyl-carrier protein] -> 5 B00002 + 3 NADP(+) + 5 CO2 + 6 Acyl-carrier protein + Hexadecanoyl-[acp] in the cytosol. r892ANIDULANS, encoded by FAS2 [CAALFM_C304830CA] or CAALFM_CR00710CA.
- H2O + NADPH + 6 Acyl-[acp] + 2 Malonyl-[acyl-carrier protein] -> 6 B00002 + NADP(+) + 6 CO2 + 7 Acyl-carrier protein + Octadecenoyl-[acp] in the cytosol. r895ANIDULANS, encoded by FAS2 [CAALFM_C304830CA] or CAALFM_CR00710CA.
- 2 NADPH + 4 Acyl-[acp] + Malonyl-[acyl-carrier protein] -> 4 B00002 + 2 NADP(+) + 3 CO2 + 4 Acyl-carrier protein + Dodecanoyl-[acyl-carrier protein] in the cytosol. r889ANIDULANS, encoded by CAALFM_CR00710CA.
- 3 NADPH + 3 Acyl-[acp] + Malonyl-[acyl-carrier protein] -> 3 B00002 + H2O + 3 NADP(+) + 2 CO2 + 3 Acyl-carrier protein + Decanoyl-[acp] in the cytosol. r888ANIDULANS, encoded by FAS2 [CAALFM_C304830CA] or CAALFM_CR00710CA.
- 3 NADPH + 6 Acyl-[acp] + Malonyl-[acyl-carrier protein] -> 6 B00002 + 2 H2O + 3 NADP(+) + 3 CO2 + 6 Acyl-carrier protein + Linolenoyl-[acp] in the cytosol. r896ANIDULANS, encoded by FAS2 [CAALFM_C304830CA] or CAALFM_CR00710CA.
- H2O + Linolenoyl-[acp] -> Acyl-carrier protein + linoleate in the cytosol. r1279AORYZAE, encoded by FAS1 [CAALFM_C500190CA].
- NADPH + oxygen + linoleate -> H2O + NADP(+) + 12(13)-EpOME in the cytosol. linoleate epoxidase, encoded by (COQ6 [CAALFM_C103550CA] and CAALFM_C501290CA) or (DIT2 [CAALFM_CR04630CA] and DIT1 [CAALFM_CR04640WA]).
- NADPH + oxygen + linoleate -> H2O + NADP(+) + 9(10)-EpOME in the cytosol. rxn04861, encoded by (COQ6 [CAALFM_C103550CA] and CAALFM_C501290CA) or (DIT2 [CAALFM_CR04630CA] and DIT1 [CAALFM_CR04640WA]).
- H2O + NADPH + 5 Acyl-[acp] + Malonyl-[acyl-carrier protein] -> 5 B00002 + NADP(+) + 4 CO2 + 5 Acyl-carrier protein + Tetradecanoyl-[acp] in the cytosol. r890ANIDULANS, encoded by FAS2 [CAALFM_C304830CA] or CAALFM_CR00710CA.
- 4 H2O + NADPH + 5 acetohydroxybutyrate -> NADP(+) + 6 (R)-2,3-dihydroxy-3-methylbutanoate in the cytosol. R404ANIGER, encoded by ILV5 [CAALFM_C600870CA].
- 6 (R)-2,3-dihydroxy-3-methylbutanoate -> 9 H2O + 5 (S)-3-methyl-2-oxopentanoate in the cytosol. r793AORYZAE, encoded by ILV3 [CAALFM_C505410CA].
- oxygen + serotonin -> Formyl-5-hydroxykynurenamine in the cytosol. 5-hydroxytryptamine:oxygen 2,3-dioxygenase (indole-decyclizing), encoded by CAALFM_C500800CA.
- oxygen + 5-hydroxy-L-tryptophan -> 5-Hydroxy-N-formylkynurenine in the cytosol. 5-hydroxy-L-tryptophan:oxygen 2,3-dioxygenase (indole-decyclizing), encoded by CAALFM_C500800CA.
- H2O + 5-Hydroxy-N-formylkynurenine -> formate + 5-Hydroxykynurenine in the cytosol. Aryl-formylamine amidohydrolase, encoded by CAALFM_C114270WA.
- oxygen + L-tryptophan -> H2O + CO2 + indole-3-acetamide in the cytosol. r106iLC915R00679, no gene assigned.
- H2O + indole-3-acetamide -> indole-3-acetate + NH3 in the cytosol. r691ANIDULANSR03096, encoded by SIR2 [CAALFM_C201330CA] or HST1 [CAALFM_C109050WA] or HST3 [CAALFM_C501340WA] or HST2 [CAALFM_CR01800CA] or CAALFM_C102740CA or CAALFM_C602660CA or CAALFM_C701670WA or CAALFM_C702920WA.
- oxygen + L-tryptophan <-> CO2 + NH3 + indole-3-glycol aldehyde in the cytosol. L-Tryptophan:oxygen 2'-oxidoreductase (side-chain-cleaving), no gene assigned.
- oxygen + L-tryptophan -> L-Formylkynurenine in the cytosol. r0694YCM606R00678, encoded by CAALFM_C500800CA.
- H2O + L-Formylkynurenine -> L-alanine + N-formylanthranilate in the cytosol. r848iLC915R03936, encoded by CAALFM_C108490WA.
- H2O + L-Formylkynurenine -> formate + L-Kynurenine in the cytosol. r0762YCM606R01959, encoded by CAALFM_C114270WA.
- NADPH + oxygen + L-Kynurenine -> H2O + NADP(+) + 3-hydroxy-L-kynurenine in the cytosol. r0671YCM606R01960, encoded by BNA4 [CAALFM_C300260CA].
- H2O + 3-hydroxy-L-kynurenine -> L-alanine + 3-hydroxyanthranilate in the cytosol. r0045YCM606R02668, encoded by CAALFM_C108490WA.
- H2O + L-Kynurenine -> anthranilate + L-alanine in the cytosol. r0670YCM606R00987, encoded by CAALFM_C108490WA.
- NADPH + oxygen + L-Kynurenine -> H2O + NADP(+) + 3-hydroxykynurenine in the cytosol. r675ANIDULANS, encoded by BNA4 [CAALFM_C300260CA].
- H2O + 3-hydroxykynurenine -> L-alanine + 3-hydroxyanthranilate in the cytosol. R257ANIGER, encoded by CAALFM_C108490WA.
- ADP + D-ribose 5-phosphate <-> phosphate + 5-deoxy-D-ribofuranos-5-yl-ADP in the cytosol. ADP:D-ribose-5-phosphate adenylyltransferase, no gene assigned.
- H2O + ADP ribose 1''-phosphate <-> phosphate + 5-deoxy-D-ribofuranos-5-yl-ADP in the cytosol. ADP-ribose 1''-phosphate phosphatase, encoded by CAALFM_C501200WA.
- H2O + 5-deoxy-D-ribofuranos-5-yl-ADP -> AMP + D-ribose 5-phosphate in the cytosol. r1061AORYZAER01054, encoded by CAALFM_C106800WA.
- sedoheptulose 7-phosphate <-> D-glycero-D-manno-heptose 7-phosphate in the cytosol. sedoheptulose 7-phosphate isomerase, no gene assigned.
- ATP + D-glycero-D-manno-heptose 7-phosphate <-> ADP + D-glycero-beta-D-manno-heptose 1,7-bisphosphate in the cytosol. RXN04341MetaCyc, no gene assigned.
- H2O + D-glycero-beta-D-manno-heptose 1,7-bisphosphate <-> phosphate + D-glycero-alpha-D-manno-Heptose 1-phosphate in the cytosol. D-glycero-D-manno-heptose 1,7-bisphosphate phosphatase, no gene assigned.
- H2O + D-glycero-alpha-D-manno-Heptose 1,7-bisphosphate <-> phosphate + D-glycero-alpha-D-manno-Heptose 1-phosphate in the cytosol. D-glycero-alpha-D-manno-heptose 1,7-bisphosphate 7-phosphohydrolase, no gene assigned.
- GTP + D-glycero-alpha-D-manno-Heptose 1-phosphate <-> diphosphate + GDP-D-glycero-alpha-D-manno-heptose in the cytosol. GTP:D-glycero-alpha-D-manno-heptose 1-phosphate guanylyltransferase, no gene assigned.
- ATP + D-glycero-alpha-D-manno-Heptose 1-phosphate <-> diphosphate + ADP-D-glycero-beta-D-manno-heptose in the cytosol. D-glycero-D-manno-hepose 1-phosphate adenyltransferase, no gene assigned.
- ATP + D-glycero-beta-D-manno-heptose 1-phosphate <-> diphosphate + ADP-D-glycero-beta-D-manno-heptose in the cytosol. RXN04342MetaCyc, no gene assigned.
- ATP + D-glycero-beta-D-manno-Heptose 7-phosphate <-> ADP + D-glycero-beta-D-manno-heptose 1,7-bisphosphate in the cytosol. D-glycero-D-manno-heptose 7-phosphate kinase, no gene assigned.
- ATP + inosine -> ADP + IMP in the cytosol. INOSINEKINRXNMetaCyc, no gene assigned.
- 5-formamido-1-(5-phospho-D-ribosyl)imidazole-4-carboxamide <-> H2O + IMP in the cytosol. r0570YCM606R01127, no gene assigned.
- 6'-hydroxyferuloyl-CoA <-> CoA + scopoletin in the cytosol. RXN12350MetaCyc, no gene assigned.
- H2O + ATP + L-glutamine + Xanthosine 5'-phosphate -> diphosphate + AMP + L-glutamate + GMP in the cytosol. r0514YCM606R01231, encoded by GUA1 [CAALFM_C109490CA].
- NADPH + 2-Acetolactate -> NADP(+) + 2,3-dihydroxy-3-methylbutanoate in the cytosol. r79iLC915R03051, encoded by ILV5 [CAALFM_C600870CA].
- 2,3-dihydroxy-3-methylbutanoate -> H2O + (R)-3-methyl-2-oxobutanoate in the cytosol. r947iLC915R01209, encoded by ILV3 [CAALFM_C505410CA].
- NADPH + 2-Acetolactate -> NADP(+) + 3-hydroxy-3-methyl-2-oxobutanoate in the cytosol. r613ANIDULANS, encoded by ILV5 [CAALFM_C600870CA].
- NADPH + 2-Acetolactate -> NADP(+) + (R)-2,3-dihydroxy-3-methylbutanoate in the cytosol. r0096YCM606, encoded by ILV5 [CAALFM_C600870CA].
- H2O + Se-Adenosyl-L-selenohomocysteine <-> adenosine + selenohomocysteine in the cytosol. Se-Adenosylselenohomocysteine hydrolase, encoded by SAH1 [CAALFM_C504270CA].
- ATP + adenosine -> ADP + AMP in the cytosol. r0142YCM606R00185, encoded by ADO1 [CAALFM_C603080CA].
- H2O + adenosine -> inosine + NH3 in the cytosol. r0140YCM606R01560, encoded by AAH1 [CAALFM_C206970WA].
- L-serine + selenohomocysteine -> H2O + L-selenocystathionine in the cytosol. L-Serine hydro-lyase (adding homocysteine), encoded by CYS4 [CAALFM_C101870CA].
- H2O + Plasmenylcholine -> fatty acid + 1-(1-alkenyl)-sn-glycero-3-phosphocholine in the cytosol. Plasmenylcholine 2-acylhydrolase, encoded by CAALFM_C300400CA.
- S-adenosyl-L-methionine + 2-hexaprenyl-6-methoxy-1,4-benzoquinone -> S-adenosyl-L-homocysteine + 2-Hexaprenyl-3-methyl-6-methoxy-1,4-benzoquinone in the cytosol. r0021YCM606R04983, encoded by COQ5 [CAALFM_C205470WA].
- S-adenosyl-L-methionine + 2-polyprenyl-6-methoxy-1,4-benzoquinone -> S-adenosyl-L-homocysteine + 2-polyprenyl-3-methyl-6-methoxy-1,4-benzoquinone in the cytosol. r0511iAL1006R08774, encoded by COQ5 [CAALFM_C205470WA].
- NADPH + oxygen + 2-polyprenyl-3-methyl-6-methoxy-1,4-benzoquinone -> H2O + NADP(+) + 2-polyprenyl-3-methyl-5-hydroxy-6-methoxy-1,4-benzoquinone in the cytosol. r0512iAL1006R08775, encoded by CAALFM_C501290CA.
- S-adenosyl-L-methionine + Protein N6-methyl-L-lysine -> S-adenosyl-L-homocysteine + Protein N6,N6-dimethyl-L-lysine in the cytosol. r297iLC915R04866, encoded by SET2 [CAALFM_C210250CA] or DOT1 [CAALFM_C306300WA] or SET1 [CAALFM_C100960CA] or CTM1 [CAALFM_CR10360CA].
- S-adenosyl-L-methionine + trans-aconitate -> S-adenosyl-L-homocysteine + (E)-3-(methoxycarbonyl)pent-2-enedioate in the cytosol. r1046YCM606R05763, no gene assigned.
- 4 H2O + 11 S-adenosyl-L-methionine + 4 2-(3-amino-3-carboxypropyl)-L-histidine -> 8 B00002 + 11 S-adenosyl-L-homocysteine + 5 2-[3-carboxy-3-(methylammonio)propyl]-L-histidine in the cytosol. r0359YCM606R04481, no gene assigned.
- H2O + oxygen + dopamine -> H2O2 + NH3 + 3,4-dihydroxyphenylacetaldehyde in the cytosol. 4-(2-Aminoethyl)-1,2-benzenediol:oxygen, encoded by AMO1 [CAALFM_C203120WA] or AMO2 [CAALFM_C206700WA].
- 3,4-dihydroxyphenylpyruvate <-> CO2 + 3,4-dihydroxyphenylacetaldehyde in the cytosol. RXN9979MetaCyc, no gene assigned.
- dopamine + 3,4-dihydroxyphenylacetaldehyde <-> H2O + S-norlaudanosoline in the cytosol. 3,4-Dihydroxyphenylacetaldehyde hydro-lyase (adding dopamine), no gene assigned.
- Menaquinol + 2 nitric oxide <-> H2O + Menaquinone + N2O in the cytosol. nitrous-oxide:menaquinone oxidoreductase, no gene assigned.
- uroporphyrinogen III -> 4 CO2 + coproporphyrinogen III in the cytosol. r1081YCM606R03197, encoded by CAALFM_C210860CA.
- oxygen + coproporphyrinogen III -> 2 H2O + 2 CO2 + protoporphyrinogen in the cytosol. r0304YCM606R03220, encoded by HEM13 [CAALFM_C304060CA].
- 3 oxygen + 2 protoporphyrinogen -> 6 H2O + 2 protoporphyrin in the cytosol. r0942YCM606R03222, encoded by HEM14 [CAALFM_C108880WA].
- 3 oxygen + protoporphyrinogen <-> 3 H2O2 + protoporphyrin in the cytosol. Protoporphyrinogen-IX:oxygen oxidoreductase, encoded by HEM14 [CAALFM_C108880WA].
- protoporphyrin + Fe2+ -> heme b in the cytosol. r1753AORYZAE, encoded by HEM15 [CAALFM_C207490WA].
- heme b + apocytochrome C <-> cytochrome c in the cytosol. r1756AORYZAER02480, encoded by CYT2 [CAALFM_C402130WA] or CYC3 [CAALFM_C501130WA].
- protoporphyrin + Fe2+ -> heme b in the cytosol. r0436YCM606R00310, encoded by HEM15 [CAALFM_C207490WA].
- glutamate-1-semialdehyde <-> 5-aminolevulinate in the cytosol. r1741AORYZAER02272, no gene assigned.
- H2O + gly-gln <-> glycine + L-glutamine in the cytosol. RXN06983MetaCyc, no gene assigned.
- H2O + L-glutamine -> L-glutamate + NH3 in the cytosol. r0475YCM606R00256, encoded by URA7 [CAALFM_C504570CA] or HIS7 [CAALFM_C703720CA] or GUA1 [CAALFM_C109490CA] or CPA1 [CAALFM_C401550CA] or ASN1 [CAALFM_C209060CA].
- H2O + ATP + L-glutamine + UTP -> ADP + phosphate + L-glutamate + CTP in the cytosol. r0306YCM606R00573, encoded by URA7 [CAALFM_C504570CA].
- CTP <-> diphosphate + 3',5'-cyclic CMP in the cytosol. CTP diphosphate-lyase (cyclizing; 3',5'-cyclic-CMP-forming), no gene assigned.
- H2O + 3',5'-cyclic CMP -> CMP in the cytosol. r0037YCM606, no gene assigned.
- CTP + dolichol -> Dolichyl phosphate + CDP in the cytosol. r0360YCM606R01018, encoded by CAALFM_C302690CA.
- CTP + D-ribitol 5-phosphate <-> diphosphate + CDP-ribitol in the cytosol. CTP:D-ribitol-5-phosphate cytidylyltransferase, no gene assigned.
- H2O + CTP -> diphosphate + CMP in the cytosol. CTP pyrophosphohydrolase, encoded by HAM1 [CAALFM_C503860WA].
- CTP + (R)-mevalonate -> CDP + (R)-5-Phosphomevalonate in the cytosol. r0736YCM606, encoded by ERG12 [CAALFM_C109460WA].
- ATP + (R)-5-Phosphomevalonate -> ADP + (R)-5-Diphosphomevalonate in the cytosol. r0904YCM606R03245, encoded by ERG8 [CAALFM_C401870CA].
- ATP + (R)-5-Diphosphomevalonate -> ADP + phosphate + CO2 + isopentenyl diphosphate in the cytosol. r0739YCM606R01121, encoded by MVD [CAALFM_C100070WA].
- 7 isopentenyl diphosphate + (2Z,6E)-farnesyl diphosphate <-> 7 diphosphate + (2Z,6Z,10Z,14Z,18Z,22Z,26Z,30Z,34E)-Decaprenyl diphosphate in the cytosol. (2Z,6E)-farnesyl-diphosphate:isopentenyl-diphosphate farnesylcistransferase (adding 7 isopentenyl units), no gene assigned.
- isopentenyl diphosphate + all-trans-heptaprenyl diphosphate -> diphosphate + octaprenyl diphosphate in the cytosol. r0285YCM606R05611, encoded by SRT1 [CAALFM_C112270WA] or CAALFM_C502040WA or RER2 [CAALFM_C505330CA].
- 4-hydroxybenzoate + octaprenyl diphosphate -> diphosphate + 4-hydroxy-3-octaprenylbenzoate in the cytosol. Hydroxybenzoate octaprenyltransferase, encoded by CAALFM_CR10600CA.
- isopentenyl diphosphate + all-trans-nonaprenyl diphosphate -> diphosphate + all-trans-decaprenyl diphosphate in the cytosol. r0287YCM606R08747, encoded by SRT1 [CAALFM_C112270WA] or CAALFM_C502040WA or RER2 [CAALFM_C505330CA].
- 1,4-dihydroxy-2-naphthoate + all-trans-decaprenyl diphosphate <-> CO2 + diphosphate + demethylmenaquinol-10 in the cytosol. RXN9358MetaCyc, no gene assigned.
- 7 isopentenyl diphosphate + 2-trans,6-trans-farnesyl diphosphate <-> 7 diphosphate + all-trans-decaprenyl diphosphate in the cytosol. (2E,6E)-farnesyl-diphosphate:isopentenyl-diphosphate farnesyltranstransferase (adding 7 isopentenyl units), no gene assigned.
- 4-hydroxybenzoate + all-trans-decaprenyl diphosphate <-> diphosphate + 3-decaprenyl-4-hydroxybenzoate in the cytosol. RXN9230MetaCyc, encoded by CAALFM_CR10600CA.
- isopentenyl diphosphate + 2-trans,6-trans-farnesyl diphosphate -> diphosphate + geranylgeranyl diphosphate in the cytosol. r0281YCM606R02061, encoded by BTS1 [CAALFM_C503620WA].
- 2 geranylgeranyl diphosphate <-> 2 diphosphate + 15-cis-phytoene in the cytosol. geranylgeranyl-diphosphate:geranylgeranyl-diphosphate geranylgeranyltransferase (15-cis-phytoene forming), no gene assigned.
- 2 geranylgeranyl diphosphate -> diphosphate + prephytoene diphosphate in the cytosol. Geranylgeranyl-diphosphate:geranylgeranyl-diphosphate, no gene assigned.
- prephytoene diphosphate -> diphosphate + all-trans-phytoene in the cytosol. prephytoene diphosphate:geranylgeranyl-diphosphate, no gene assigned.
- prephytoene diphosphate -> diphosphate + 15-cis-phytoene in the cytosol. prephytoene diphosphate:geranylgeranyl-diphosphate, no gene assigned.
- isopentenyl diphosphate + geranylgeranyl diphosphate -> diphosphate + pentaprenyl diphosphate in the cytosol. r0282YCM606R07475, no gene assigned.
- isopentenyl diphosphate + pentaprenyl diphosphate -> diphosphate + all-trans-Hexaprenyl diphosphate in the cytosol. r0283YCM606R05613, encoded by SRT1 [CAALFM_C112270WA] or CAALFM_C502040WA or RER2 [CAALFM_C505330CA].
- all-trans-Hexaprenyl diphosphate + 1,4-dihydroxy-2-naphthoate <-> CO2 + diphosphate + demethylmenaquinol-6 in the cytosol. RXN9217MetaCyc, no gene assigned.
- 4-hydroxybenzoate + all-trans-Hexaprenyl diphosphate -> diphosphate + 3-Hexaprenyl-4-hydroxybenzoate in the cytosol. r0555YCM606R05616, encoded by CAALFM_CR10600CA.
- oxygen + 2 3-Hexaprenyl-4-hydroxybenzoate -> 2 3-Hexaprenyl-4,5-dihydroxybenzoate in the cytosol. r0043YCM606R06865, no gene assigned.
- isopentenyl diphosphate + all-trans-Hexaprenyl diphosphate -> diphosphate + all-trans-heptaprenyl diphosphate in the cytosol. r0284YCM606R05612, encoded by SRT1 [CAALFM_C112270WA] or CAALFM_C502040WA or RER2 [CAALFM_C505330CA].
- 4-hydroxybenzoate + all-trans-heptaprenyl diphosphate <-> diphosphate + 3-heptaprenyl-4-hydroxybenzoate in the cytosol. RXN9222MetaCyc, encoded by CAALFM_CR10600CA.
- 1,4-dihydroxy-2-naphthoate + all-trans-heptaprenyl diphosphate <-> CO2 + diphosphate + demethylmenaquinol-7 in the cytosol. 1,4-dihydroxy-2-naphthoate heptaprenyltransferase, no gene assigned.
- geranylgeranyl diphosphate -> ent-copalyl diphosphate in the cytosol. ent-Copalyl-diphosphate lyase, no gene assigned.
- ent-copalyl diphosphate -> diphosphate + ent-kaurene in the cytosol. ent-Copalyl-diphosphate diphosphate-lyase, no gene assigned.
- 7 isopentenyl diphosphate + geranylgeranyl diphosphate <-> 7 diphosphate + tritrans,heptacis-Undecaprenyl diphosphate in the cytosol. geranylgeranyl-diphosphate:isopentenyl-diphosphate cistransferase (adding 7 isopentenyl units), no gene assigned.
- 5 isopentenyl diphosphate + geranylgeranyl diphosphate <-> 5 diphosphate + all-trans-nonaprenyl diphosphate in the cytosol. geranylgeranyl-diphosphate:isopentenyl-diphosphate transtransferase (adding 5 isopentenyl units), no gene assigned.
- 1,4-dihydroxy-2-naphthoate + all-trans-nonaprenyl diphosphate <-> CO2 + diphosphate + demethylmenaquinol-9 in the cytosol. 1,4-dihydroxy-2-naphthoate:polyprenyltransferase, no gene assigned.
- isopentenyl diphosphate + geranyl diphosphate -> diphosphate + 2-trans,6-trans-farnesyl diphosphate in the cytosol. r0462YCM606R02003, encoded by ERG20 [CAALFM_C204580WA] or BTS1 [CAALFM_C503620WA].
- 2-trans,6-trans-farnesyl diphosphate <-> neryl diphosphate in the cytosol. trans,trans-Farnesyl-diphosphate sesquiterpenoid-lyase (isomerizing), no gene assigned.
- 2 neryl diphosphate <-> 2 diphosphate + 3 (-)-alpha-pinene in the cytosol. phellandrene synthase, no gene assigned.
- 2 neryl diphosphate <-> 2 diphosphate + 3 (-)-limonene in the cytosol. phellandrene synthase, no gene assigned.
- NADPH + 2 2-trans,6-trans-farnesyl diphosphate -> NADP(+) + 2 diphosphate + squalene in the cytosol. r1012YCM606R06223, encoded by ERG9 [CAALFM_C208610WA].
- NADPH + oxygen + squalene -> H2O + NADP(+) + (S)-2,3-epoxysqualene in the cytosol. r1011YCM606R02874, encoded by ERG1 [CAALFM_C108590CA].
- (S)-2,3-epoxysqualene <-> Baruol in the cytosol. (3S)-2,3-epoxy-2,3-dihydrosqualene mutase (cyclizing, baruol-forming), no gene assigned.
- (S)-2,3-epoxysqualene -> cycloartenol in the cytosol. (S)-2,3-Epoxysqualene mutase (cyclizing, cycloartenol-forming), no gene assigned.
- (S)-2,3-epoxysqualene <-> Achilleol B in the cytosol. (3S)-2,3-epoxy-2,3-dihydrosqualene mutase (cyclizing, achilleol-B-forming), no gene assigned.
- (S)-2,3-epoxysqualene -> lanosterol in the cytosol. r0698YCM606R03199, encoded by ERG7 [CAALFM_C202460WA].
- (S)-2,3-epoxysqualene <-> Glutinol in the cytosol. (3S)-2,3-epoxy-2,3-dihydrosqualene mutase (cyclizing, glutinol-forming), no gene assigned.
- (S)-2,3-epoxysqualene <-> lupeol in the cytosol. (3S)-2,3-epoxy-2,3-dihydrosqualene mutase (cyclizing, lupeol-forming), no gene assigned.
- (S)-2,3-epoxysqualene <-> friedelin in the cytosol. (3S)-2,3-epoxy-2,3-dihydrosqualene mutase (cyclizing, friedelin-forming), no gene assigned.
- (S)-2,3-epoxysqualene <-> beta-amyrin in the cytosol. (3S)-2,3-epoxy-2,3-dihydrosqualene mutase (cyclizing, beta-amyrin-forming), no gene assigned.
- (S)-2,3-epoxysqualene <-> cucurbitadienol in the cytosol. (S)-2,3-epoxysqualene mutase (cyclizing, cucurbitadienol-forming), no gene assigned.
- (S)-2,3-epoxysqualene <-> delta-Amyrin in the cytosol. (3S)-2,3-epoxy-2,3-dihydrosqualene mutase (cyclizing, delta-amyrin-forming), no gene assigned.
- (S)-2,3-epoxysqualene <-> germanicol in the cytosol. (S)-2,3-epoxysqualene mutase (cyclizing, germanicol-forming), no gene assigned.
- (20S)-Dammar-24-ene-3beta,20-diol <-> H2O + (S)-2,3-epoxysqualene in the cytosol. (S)-squalene-2,3-epoxide hydro-lyase (dammarenediol-II forming), no gene assigned.
- (S)-2,3-epoxysqualene <-> alpha-amyrin in the cytosol. (3S)-2,3-epoxy-2,3-dihydrosqualene mutase (cyclizing, alpha-amyrin-forming), no gene assigned.
- 2-trans,6-trans-farnesyl diphosphate <-> (2Z,6E)-farnesyl diphosphate in the cytosol. 2-trans,6-trans-farnesyl-diphosphate 2-cis-trans-isomerase, no gene assigned.
- 8 isopentenyl diphosphate + 2-trans,6-trans-farnesyl diphosphate -> 8 diphosphate + di-trans,octa-cis-undecaprenyl diphosphate in the cytosol. di-trans,poly-cis-Decaprenyl-diphosphate:isopentenyl-diphosphate, no gene assigned.
- 13 isopentenyl diphosphate + 2-trans,6-trans-farnesyl diphosphate <-> 13 diphosphate + di-trans, poly-cis-polyprenyl diphosphate (C80) in the cytosol. dehydrodolichyl diphosphate synthase, encoded by SRT1 [CAALFM_C112270WA] or CAALFM_C304940WA or RER2 [CAALFM_C505330CA].
- 2 2-trans,6-trans-farnesyl diphosphate -> diphosphate + presqualene diphosphate in the cytosol. farnesyl-diphosphate:farnesyl-diphosphate farnesyltransferase, encoded by ERG9 [CAALFM_C208610WA].
- H2O + 2-trans,6-trans-farnesyl diphosphate <-> diphosphate + (2E,6E)-farnesol in the cytosol. trans,trans-Farnesyl-diphosphate diphosphohydrolase, no gene assigned.
- 3 isopentenyl diphosphate + 2-trans,6-trans-farnesyl diphosphate <-> diphosphate + 3 all-trans-dodecaprenyl diphosphate in the cytosol. RXN9139MetaCyc, no gene assigned.
- 1,4-dihydroxy-2-naphthoate + 6 all-trans-dodecaprenyl diphosphate <-> CO2 + 6 diphosphate + demethylmenaquinol-12 in the cytosol. RXN9360MetaCyc, no gene assigned.
- 8 isopentenyl diphosphate + 2-trans,6-trans-farnesyl diphosphate <-> 8 diphosphate + all-trans-undecaprenyl diphosphate in the cytosol. RXN9138MetaCyc, no gene assigned.